Pathway figure: Exogenously delivered H2S suppresses inflammation and exerts immunomodulatory effects through dual signaling pathways (Image created by Biorender
Paper: Material-driven nanoplatforms for precision hydrogen sulfide delivery. Huiting Xu, et al. Redox Biol. 2025 Dec;88(NA). PMC12637268, F3
Candidate Homo sapiens genes, from OCR of the figure and alias matching: TNF, STAT6, ARG1

Caption: Exogenously delivered H2S suppresses inflammation and exerts immunomodulatory effects through dual signaling pathways (Image created by Biorender.com)
